Data on one enzyme class from the literature (BRENDA) (part 2 of 3)
Natural substrates and products in Bdellovibrio bacteriovorus: the enzyme is an endoexohydrolase that cleaves both large and small polyhydroxyalkanoate molecules, producing mainly dimers but also monomers and trimers. The enzyme specifically degrades medium-chain-length polyhydroxyalkanoates and is inactive toward short-chain-length polyhydroxyalkanoates like polyhydroxybutyrate [Martinez 2012]; polyhydroxyalkanoate latex + H2O -> ? [Martinez 2012]
Metals and ions in Bdellovibrio bacteriovorus: no effect by 1 mM MgCl2 or CaCl2 [Martinez 2012]; NaCl (a high ionic strength of 0.5 M NaCl in the reaction mixture is required for optimal activity) [Martinez 2012]
Activators (+) in Bdellovibrio bacteriovorus: EDTA (10% activation at 10 mM) [Martinez 2012]; sodium cholate (30% activation at 0.02 mM, 18% at 0.2 mM) [Martinez 2012]
Inhibitors (-) in Bdellovibrio bacteriovorus: cetyltrimethylammonium bromide (88% inhibition at 0.05 vol%) [Martinez 2012]; deoxycholate (84% inhibition at 0.05 vol%) [Martinez 2012]; dithiothreitol (45% inhibition at 10 mM DTT) [Martinez 2012]; not affected by 1-ethyl-3-(3-dimethylaminopropyl) carbodiimide treatment, and by 1 mM cyclodextrin [Martinez 2012]; phenylmethylsulfonyl fluoride (10% inhibition at 1 mM, 90% inhibition at 10 mM) [Martinez 2012]; SDS (47% inhibition at 0.05 vol%) [Martinez 2012]; sodium cholate (57% inhibition at 2 mM) [Martinez 2012]; Triton X-100 (90% inhibition at 0.01 vol%) [Martinez 2012]; Tween 80 (92% inhibition at 0.05 vol%, 79% inhibition at 0.005 vol%) [Martinez 2012]
Specific activity in Bdellovibrio bacteriovorus: 55-560 µmol/min/mg (purified recombinant His-tagged enzme, pH 8.0, 37°C, different assay methods) [Martinez 2012]
Function in Bdellovibrio bacteriovorus: evolution (the enzyme belongs to the alpha/beta-hydrolase fold family) [Martinez 2012]; the enzyme has a typical serine hydrolase catalytic triad, serine-histidine-aspartic acid [Martinez 2012]
Localisation in Bdellovibrio bacteriovorus: extracellular [Martinez 2012]
pH optimum in Bdellovibrio bacteriovorus: 10 [Martinez 2012]
pH range in Bdellovibrio bacteriovorus: 5-11 (activity range, almost inactive at pH 12.0) [Martinez 2012]
Temperature optimum in Bdellovibrio bacteriovorus: 37 °C [Martinez 2012]
Temperature range in Bdellovibrio bacteriovorus: 4-50 °C (activity range, highly active at 4-45°C, 29% of maximal activityy at 50°C) [Martinez 2012]
Cloning in Bdellovibrio bacteriovorus: orf Bd3709, recombinant extracellular expression in different hypersecretor Tol-pal mutant strains of Escherichia coli and Pseudomonas putida, e.g. in Escherichia coli strain DH10B(pIZBd1) periplasm or Pseudomonas putida strain KT2442, expression of C-terminally His-tagged enzyme in Escherichia coli strain BL21(DE3)(pETBd1) [Martinez 2012]
Purification in Bdellovibrio bacteriovorus: recombinant extracellular enzyme by hydrophobic interaction chromatography, recombinant His-tagged enzyme from Escherichia coli strain BL21(DE3)(pETBd1) by nickel affinity chromatography [Martinez 2012]
Application in Bdellovibrio bacteriovorus: synthesis (the enzyme migt be used as biocatalyst for the production of enantiopure hydroxyalkanoic acids and oligomers as building blocks for the synthesis of biobased polymers) [Martinez 2012]
Substrates and products in Pseudomonas luteola: 4-nitrophenyl dodecanoate + H2O -> 4-nitrophenol + dodecanoate (10.4% of the activity with p-nitrophenydecanoate) [Rhee 2006]; 4-nitrophenyl hexanoate + H2O -> 4-nitrophenol + hexanoate (58.4% of the activity with p-nitrophenydecanoate) [Rhee 2006]; 4-nitrophenyl octanoate + H2O -> 4-nitrophenol + octanoate (71.9% of the activity with p-nitrophenydecanoate) [Rhee 2006]; no activity with polycaprolactone and poly(3-hydroxybutyrate) [Rhee 2006]; p-nitrophenyl butyrate + H2O -> 4-nitrophenol + butyrate (1.36% of the activity with p-nitrophenydecanoate) [Rhee 2006]; p-nitrophenyl decanoate + H2O -> 4-nitrophenol + decanoate [Rhee 2006]; PHB-co-PHV (60%) + H2O -> ? (74% of activity with poly(3-hydroxyoctanoate)) [Rhee 2006]; poly(3-hydroxyheptanoate) + H2O -> ? (28.7% of activity with poly(3-hydroxyoctanoate)) [Rhee 2006]; poly(3-hydroxynonanoate) + H2O -> ? (13.4% of activity with poly(3-hydroxyoctanoate)) [Rhee 2006]; poly(3-hydroxyoctanoate) + H2O -> ? [Rhee 2006]; poly(3-hydroxyphenylvalerate) + H2O -> ? (4.1% of activity with poly(3-hydroxyoctanoate)) [Rhee 2006]
Inhibitors (-) in Pseudomonas luteola: Acetic anhydride (10 mM, 83% inhibition) [Rhee 2006]; dithiothreitol (10 mM, 12% inhibition) [Rhee 2006]; EDTA (1 mM, 57% inhibition) [Rhee 2006]; N-bromosuccinimide (10 mM, 84% inhibition) [Rhee 2006]; NEM (10 mM, 29% inhibition) [Rhee 2006]; phenylmethylsulfonyl fluoride (10 mM, 93% inhibition) [Rhee 2006]; Triton X-100 (0.1%, 80% inhibition) [Rhee 2006]
Localisation in Pseudomonas luteola: extracellular [Rhee 2006]
Subunits in Pseudomonas luteola: monomer (1 * 28000, SDS-PAGE) [Rhee 2006]
Molecular weight in Pseudomonas luteola: 28000 Da (gel filtration) [Rhee 2006]
pH optimum in Pseudomonas luteola: 10 [Rhee 2006]
pH range in Pseudomonas luteola: 8.5-10.5 (pH 8.5: about 40% of maximal activity, pH 10.5: about 90% of maximal activity) [Rhee 2006]
Temperature optimum in Pseudomonas luteola: 40 °C [Rhee 2006]
Temperature range in Pseudomonas luteola: 25-50 °C (25°C: about 65% of maximal activity, 50°C: about 70% of maximal activity) [Rhee 2006]
pI in Pseudomonas luteola: 6 (isoelectric focusing) [Rhee 2006]
Substrates and products in Streptomyces sp.: the enzyme shows no lipase activity, the enzyme is active with several 4-nitrophenyl esters of fatty acids [Kim 2003]; poly(3-hydroxyheptanoate) + H2O -> di(3-hydroxyheptanoate) (product: main product, small amount of monomeric product, no oligomers, identification by GC/MS) [Kim 2003]
Activators (+) in Streptomyces sp.: the enzyme activity is not affected by DTT [Kim 2003]
Inhibitors (-) in Streptomyces sp.: Acetic anhydride (45% inhibition at 5 mM) [Kim 2003]; diisopropyl fluorophosphate (83% inhibition at 5 mM) [Kim 2003]; no inhibition by cyanamide, iodoacetamide, PMSF, sodium azide, EDTA, and 4-hydroxymercuribenzoate, the enzyme activity is not affected by DTT [Kim 2003]; N-bromosuccimide (45% inhibition at 1 mM) [Kim 2003]; Triton X-100 (92% inhibition at 0.5 mM) [Kim 2003]; Tween 80 (58% inhibition at 0.5 mM) [Kim 2003]
Specific activity in Streptomyces sp.: 17.7 µmol/min/mg (purified enzyme) [Kim 2003]
Localisation in Streptomyces sp.: extracellular (the enzyme is secreted) [Kim 2003]
Post-translational modification in Streptomyces sp.: no glycoprotein [Kim 2003]
Subunits in Streptomyces sp.: monomer (1 * 28000, SDS-PAGE, 1 * 27164, MALDI-TOF/mass spectrometry) [Kim 2003]
Molecular weight in Streptomyces sp.: 27160 Da (MALDI-TOF/mass spectrometry) [Kim 2003]; 27164 Da (1 * 28000, SDS-PAGE, 1 * 27164, MALDI-TOF/mass spectrometry) [Kim 2003]; 28000 Da (1 * 28000, SDS-PAGE, 1 * 27164, MALDI-TOF/mass spectrometry) [Kim 2003]
pH optimum in Streptomyces sp.: 8.7 [Kim 2003]
pH range in Streptomyces sp.: 7.5-9 (70% at pH 7.5 and at pH 9.0) [Kim 2003]
Temperature optimum in Streptomyces sp.: 50 °C [Kim 2003]
pI in Streptomyces sp.: 4.7 (isoelectric focusing) [Kim 2003]
pH stability in Streptomyces sp.: 6-10 (fairly stable over this range) [Kim 2003]
Thermal stability in Streptomyces sp.: 40 °C (stable at) [Kim 2003]; 60 °C (1 h, almost complete inactivation) [Kim 2003]
Purification in Streptomyces sp.: 12.6fold to homogeneity by DEAE ion exchange chromatography and gel filtration [Kim 2003]
Natural substrates and products in Thermus thermophilus: poly(3-hydroxydecanoate-co-3-hydroxhyoctanoate) + H2O -> ? [Papaneophytou 2011]; poly(3-hydroxyoctanoic acid) + H2O -> ? [Papaneophytou 2011]
Substrates and products in Thermus thermophilus: 4-nitrophenyl octanoate + H2O -> octanoate + 4-nitrophenol [Papaneophytou 2011]; substrate specificity, overview, the extracellular mcl-PHA depolymerase is also capable of hydrolyzing various short- and medium-chain length 4-nitrophenyl-alkanoates, no activity with poly(3-hydroxybutyrate) [Papaneophytou 2011]
Activators (+) in Thermus thermophilus: acetone [Papaneophytou 2011]; methanol [Papaneophytou 2011]; no effect by 2-mercaptoethanol [Papaneophytou 2011]
Inhibitors (-) in Thermus thermophilus: ethanol (slight inhibition) [Papaneophytou 2011]; no effect by 2-mercaptoethanol on enzyme activity [Papaneophytou 2011]; PMSF [Papaneophytou 2011]; Triton X-100 (inhibition at high concentration) [Papaneophytou 2011]; Tween 20 (inhibition at high concentration) [Papaneophytou 2011]; Tween 80 (inhibition at high concentration) [Papaneophytou 2011]
Function in Thermus thermophilus: the mcl-PHA depolymerase from Thermus thermophilus is a distinct enzyme, which is different from those of other mcl-PHAdegrading bacteria [Papaneophytou 2011]
Localisation in Thermus thermophilus: extracellular (the enzyme is secreted) [Papaneophytou 2011]
Source tissue in Thermus thermophilus: cell growth on sodium octanoate [Papaneophytou 2011]
Subunits in Thermus thermophilus: x * 28000, SDS-PAGE [Papaneophytou 2011]
Molecular weight in Thermus thermophilus: 28000 Da (x * 28000, SDS-PAGE) [Papaneophytou 2011]
pH optimum in Thermus thermophilus: 8.5 [Papaneophytou 2011]
pH range in Thermus thermophilus: 6-11 (the purified enzyme is most active at pH range of pH 7.0-9.0, while the maximal activity is observed at pH 8.5. At pH 6.0 and pH 11 the enzyme shows 34% and 7.5% of maximal activity, respectively) [Papaneophytou 2011]
Temperature optimum in Thermus thermophilus: 70 °C (with substrate 4-nitrophenyl octanoate) [Papaneophytou 2011]
Purification in Thermus thermophilus: the enzyme is purified from cell medium 10.4fold by acetone precipitation, hydrophobic interaction chromatography using Octyl-Sepharose CL-4B, and gel filtration to homogeneity [Papaneophytou 2011]
Natural substrates and products in Pseudomonas aeruginosa: poly(3-hydroxybutyrate) + H2O -> oligo(3-hydroxybutyrate) [Colak 2004]; poly(3-hydroxybutyrate-co-3-hydroxyvalerate) + H2O -> ? (co-polymeric substrate) [Colak 2004]
Metals and ions in Pseudomonas aeruginosa: Ca2+ (stimulates at 1 mM) [Colak 2004]; K+ (stimulates at 1 mM) [Colak 2004]; Mg2+ (stimulates at 1 mM) [Colak 2004]; the enzyme requires divalent metal cations for activity [Colak 2004]; Na+ (stimulates at 1 mM) [Colak 2004]
Inhibitors (-) in Pseudomonas aeruginosa: EDTA (25% inhibition at 0.05 mM) [Colak 2004]; KCN (13% inhibition at 0.005 mM) [Colak 2004]; no inhibition by DTT [Colak 2004]; PMSF (23% inhibition at 0.05 mM) [Colak 2004]; Sodium azide (30% inhibition at 0.05 mM) [Colak 2004]; sodium deoxycholate (35% inhibition at 0.5 mM) [Colak 2004]
KM in Pseudomonas aeruginosa: 2.8 mM for poly(3-hydroxybutyrate) (pH 7.9, 30°C) [Colak 2004]
pH optimum in Pseudomonas aeruginosa: 7.9 (assay at) [Colak 2004]
Temperature optimum in Pseudomonas aeruginosa: 30 °C (assay at) [Colak 2004]
Cloning in Pseudomonas aeruginosa: expression in Escherichia coli [Park 2015]
Application in Pseudomonas aeruginosa: synthesis (construcution of a biosynthetic pathway for the production of (R)-3-hydroxyalkanoates through in vivo depolymerization of poly(3-hydroxyalkanoates) in an Escherichia coli fadA mutant WA101 by introducing the Pseudomonas sp. 61-3 polyhydroxyalkanoate synthase gene (phaC2) and the Pseudomonas aeruginosa intracellular polyhydroxyalkanoate depolymerase gene (phaZ). Upon culture in Luria-Bertani (LB) medium containing 2 g/l of sodium decanoate, 3-hydroxyalkanoats can be produced to the concentration of 0.49 g/l. The mole fractions are 7.5 mol% of 3-hydroxybutanoate, 31.6 mol% of 3-hydroxyhexanoate, 30 mol% of 3-hydroxyoctanoate, 29.4 mol% of 3-hydroxydecanoate, and 1.5 mol% of 3-hydroxydodecanoate) [Park 2015]
Substrates and products in Streptomyces exfoliatus: polyhydroxyoctanoate-co-hexanoate + H2O -> (R)-3-hydroxyoctanoic acid + ? [Martinez 2015]
Activators (+) in Streptomyces exfoliatus: SDS (0.01%, 166.7% of initial activity) [Martinez 2015]; Triton X-100 (0.005%, 300% of initial activity, inhibitory at 0.01%) [Martinez 2015]; Tween 20 (0.01%, 227.9% of initial activity) [Martinez 2015]
Inhibitors (-) in Streptomyces exfoliatus: Ca2+ (2 mM, complete inactivation) [Martinez 2015]; EDTA (10 mM, complete loss of activity) [Martinez 2015]; Mn2+ (2 mM, complete inactivation) [Martinez 2015]; Triton X-100 (0.01%, 80% of initial activity, activating at 0.05%) [Martinez 2015]
Specific activity in Streptomyces exfoliatus: 42 µmol/min/mg (pH 10, 30°C) [Martinez 2015]
Localisation in Streptomyces exfoliatus: extracellular (recombinant enzyme) [Martinez 2015]
Subunits in Streptomyces exfoliatus: x * 27600, calculated from sequence, x * 30000, SDS-PAGE [Martinez 2015]
pH optimum in Streptomyces exfoliatus: 10 [Martinez 2015]
pH range in Streptomyces exfoliatus: 8 (30% residual activity) [Martinez 2015]
Temperature optimum in Streptomyces exfoliatus: 30 °C [Martinez 2015]
Temperature range in Streptomyces exfoliatus: 25 °C (56% residual activity) [Martinez 2015]; 45 °C (15% residual activity) [Martinez 2015]
Thermal stability in Streptomyces exfoliatus: thermal stability is improved by 10% glycerol [Martinez 2015]; 44.2 °C (melting temperature) [Martinez 2015]
Cloning in Streptomyces exfoliatus: expression in Rhodococcus sp. [Martinez 2015]
Application in Streptomyces exfoliatus: degradation (enzyme is able to degrade functionalized polyhydroxyalkanoate polymers containing thioester groups in the side chain, releasing functional thioester-based monomers and oligomers) [Martinez 2015]
Substrates and products in Pseudomonas indica: substrate specificity, no activity with homopolymers of 3-mercaptopropionate and 3-mercaptobutyrate, or the co-polymeric poly(3-hydroxybutyrate-co-3-mercaptopropionate) [Elbanna 2004]
Inhibitors (-) in Pseudomonas indica: 4-hydroxymercuribenzoate [Elbanna 2004]; EDTA [Elbanna 2004]; iodoacetate [Elbanna 2004]; no inhibition by DTT [Elbanna 2004]; Sodium azide [Elbanna 2004]; Triton X-100 (strong inhibition) [Elbanna 2004]; Tween 80 (strong inhibition) [Elbanna 2004]
Specific activity in Pseudomonas indica: 26 µmol/min/mg (purified enzyme) [Elbanna 2004]
Localisation in Pseudomonas indica: extracellular [Elbanna 2004]
Source tissue in Pseudomonas indica: the bacterium can grow on poly(3-hydroxybutyrate-co-3-mercaptopropionate) as sole carbon source [Elbanna 2004]
pH optimum in Pseudomonas indica: 8 (assay at) [Elbanna 2004]
Temperature optimum in Pseudomonas indica: optimal bacterial growth at 30°C [Elbanna 2004]; 35 °C [Elbanna 2004]
Temperature range in Pseudomonas indica: 15-50 °C [Elbanna 2004]
Storage in Pseudomonas indica: -20°C to 70°C, purified enzyme, stable for more than 6 months [Elbanna 2004]
Purification in Pseudomonas indica: to homogeneity by ultrafiltration, affinity-based separation, and gel filtration [Elbanna 2004]
Natural substrates and products in Streptomyces roseolus: the enzyme from actinobacteria is active with medium-chain-length polyhydroxyalkanoate with 6 to 14 carbon atoms, e.g. poly(epsilon-caprolactone), as well as with short-chain-length polyhydroxyalkanoates with 3 to 5 carbon atoms like poly(3-hydroxybutyrate) and poly(3-hydroxypropionate), EC 3.1.1.75, but not with poly(ethylene succinate) and poly(L-lactide), substrate specificity in vivo, overview [Gangoiti 2012]; poly(3-hydroxyoctanoate-co-3-hydroxyhexanoate) + H2O -> (R)-3-hydroxyoctanoate + ? (latex suspension; product: main hydrolysis product is the monomer (R)-3-hydroxyoctanoate) [Gangoiti 2012]; poly(epsilon-caprolactone) + H2O -> ? (latex suspension) [Gangoiti 2012]
Substrates and products in Streptomyces roseolus: 4-nitrophenyl octanoate + H2O -> ? (the enzyme can hydrolyze various substrates for esterases, such as tributyrin and 4-nitrophenyl-alkanoates) [Gangoiti 2012]; no activity with 4-nitrophenyl-hexadecanoate [Gangoiti 2012]
Function in Streptomyces roseolus: evolution (enzymes from actinobacteria and gammaproteobacteria seem to belong to different subgroups of the mcl PHA depolymerases, sequence comparisons, overview) [Gangoiti 2012]
Localisation in Streptomyces roseolus: extracellular [Gangoiti 2012]
Source tissue in Streptomyces roseolus: aerial mycelium [Gangoiti 2012]
Subunits in Streptomyces roseolus: monomer (1 * 28000, SDS-PAGE) [Gangoiti 2012]
Molecular weight in Streptomyces roseolus: 28000 Da (native PAGE) [Gangoiti 2012]
pH optimum in Streptomyces roseolus: 9.5 [Gangoiti 2012]
pH range in Streptomyces roseolus: 8-10.5 (60% of maximal activity within this range) [Gangoiti 2012]
Temperature optimum in Streptomyces roseolus: 30 °C (assay at) [Gangoiti 2012]
pI in Streptomyces roseolus: 5.2 (isoelectric focusing) [Gangoiti 2012]
Cloning in Streptomyces roseolus: gene phaZSroSL3, DNA and amino acid sequence determination and analysis [Gangoiti 2012]
Purification in Streptomyces roseolus: extracellular enzyme by gel filtration and adsorption chromatography [Gangoiti 2012]
Natural substrates and products in Pseudomonas fluorescens GK13: poly[(R)-3-hydroxyoctanoate]n + H2O -> poly[(R)-3-hydroxyoctanoate]n-x + poly[(R)-3-hydroxyoctanoate]x (utilization of bacterial PHA storage compounds; product: x = 1-5) [Jendrossek 2001, Schirmer 1993]; poly(3-hydroxyoctanoic acid) + H2O -> ? (the dimeric ester of 3-hydroxyoctanoic acid is obtained as the main product of the soluble enzyme) [Gangoiti 2010]; no activity with poly(ethylene succinate), poly(L-lactide), poly(3-hydroxypropionate), poly(3-hydroxybutyrate), and poly(3-hydroxybutyrate-co-3-hydroxyvalerate), substrate specificity, overview [Gangoiti 2012]; poly(3-hydroxyoctanoate-co-3-hydroxyhexanoate) + H2O -> (R)-3-hydroxyoctanoate + ? (latex suspension) [Gangoiti 2012]
Substrates and products in Pseudomonas fluorescens GK13: fatty acid p-nitrophenyl esters + H2O -> ? (minimum of 6 carbon atoms in fatty acid) [Jendrossek 2001]; completely inactive on poly(3hydroxybutyrate) and other short chain polyhydroxyalkanoates [Jendrossek 2001, Schirmer 1993]; poly[(R)-3-hydroxyoctanoate]n + H2O -> poly[(R)-3-hydroxyoctanoate]n-x + poly[(R)-3-hydroxyoctanoate]x (acts also on copolymers, only with medium chain lenghth compounds; product: x: 1-5) [Jendrossek 2001, Schirmer 1993]; fatty acid p-nitrophenyl esters + H2O -> ? [Schirmer 1993]; poly[(R)-3-hydroxyoctanoate]n + H2O -> poly[(R)-3-hydroxyoctanoate]n-x + poly[(R)-3-hydroxyoctanoate]x (acts also on copolymers, only with medium chain lenghth compounds; product: di-3-hydroxyoctanoic acid as main product) [Schirmer 1993]; poly[(R)-3-hydroxyoctanoate]n + H2O -> poly[(R)-3-hydroxyoctanoate]n-x + poly[(R)-3-hydroxyoctanoate]x (able to hydrolyze poly(3-hydroxybutyrate-co-3-hydroxyhexanoate-co-3-hydroxyalkanote) together with poly(3hydroxyoctanoate); product: x: 1-5) [Jไger 1995]; 4-nitrophenyl octanoate + H2O -> octanoate + 4-nitrophenol [Gangoiti 2010]; the recombinant enzyme degrades previously biosynthesized polyhydroxyalkanotes to obtain 3-hydroxyalkanoic acids, it is also active on functionalized medium-chain-length-polyhydroxyalkanotes, i.e. PHACOS, harboring thioester groups in the side chai [Martinez 2014]; polyhydroxyoctanoate-co-hexanoate + H2O -> ? [Martinez 2014]
Natural substrates and products in Paracoccus denitrificans: poly(3-hydroxybutyrate) + H2O -> oligo(3-hydroxybutyrate) (degradation in vivo under carbon source starvation) [Gao 2001]
Substrates and products in Paracoccus denitrificans: poly(3-hydroxybutyrate) + H2O -> oligo(3-hydroxybutyrate) + D-(-)-3-hydroxybutyrate dimer [Gao 2001]
Inhibitors (-) in Paracoccus denitrificans: bis(1-methylethyl) fluorophosphate [Gao 2001]; Mg2+ [Gao 2001]; Triton X-100 [Gao 2001]
Subunits in Paracoccus denitrificans: x * 49300, recombinant enzyme, SDS-PAGE [Gao 2001]
Molecular weight in Paracoccus denitrificans: 49300 Da (x * 49300, recombinant enzyme, SDS-PAGE) [Gao 2001]
pH optimum in Paracoccus denitrificans: 9 (assay at, recombinant enzyme) [Gao 2001]
Temperature optimum in Paracoccus denitrificans: 30 °C (assay at, recombinant enzyme) [Gao 2001]
Cloning in Paracoccus denitrificans: gene phaZ, functional expression in Escherichia coli strain JM109 [Gao 2001]
Natural substrates and products in Streptomyces anulatus: the enzyme from actinobacteria is active with medium-chain-length polyhydroxyalkanoate with 6 to 14 carbon atoms, e.g. poly(epsilon-caprolactone), as well as with short-chain-length polyhydroxyalkanoates with 3 to 5 carbon atoms like poly(3-hydroxybutyrate) and poly(3-hydroxypropionate), EC 3.1.1.75, but not with poly(ethylene succinate) and poly(L-lactide), substrate specificity in vivo, overview [Gangoiti 2012]; poly(3-hydroxybutyrate) + H2O -> ? [Gangoiti 2012]; poly(3-hydroxybutyrate-co-3-hydroxyvalerate) + H2O -> ? [Gangoiti 2012]; poly(3-hydroxyoctanoate-co-3-hydroxyhexanoate) + H2O -> (R)-3-hydroxyoctanoate + ? (latex suspension) [Gangoiti 2012]; poly(3-hydroxypropionate) + H2O -> ? [Gangoiti 2012]; poly(epsilon-caprolactone) + H2O -> ? (latex suspension) [Gangoiti 2012]
Function in Streptomyces anulatus: evolution (enzymes from actinobacteria and gammaproteobacteria seem to belong to different subgroups of the mcl PHA depolymerases, sequence comparisons, overview) [Gangoiti 2012]
Localisation in Streptomyces anulatus: extracellular [Gangoiti 2012]
pH optimum in Streptomyces anulatus: 9.5 (assay at) [Gangoiti 2012]
Temperature optimum in Streptomyces anulatus: 30 °C (assay at) [Gangoiti 2012]
Natural substrates and products in Streptomyces omiyaensis: the enzyme from actinobacteria is active with medium-chain-length polyhydroxyalkanoate with 6 to 14 carbon atoms, e.g. poly(epsilon-caprolactone), as well as with short-chain-length polyhydroxyalkanoates with 3 to 5 carbon atoms like poly(3-hydroxybutyrate) and poly(3-hydroxypropionate), EC 3.1.1.75, but not with poly(ethylene succinate) and poly(L-lactide), substrate specificity in vivo, overview [Gangoiti 2012]; poly(3-hydroxyoctanoate-co-3-hydroxyhexanoate) + H2O -> (R)-3-hydroxyoctanoate + ? (latex suspension) [Gangoiti 2012]; poly(epsilon-caprolactone) + H2O -> ? (latex suspension) [Gangoiti 2012]
Function in Streptomyces omiyaensis: evolution (enzymes from actinobacteria and gammaproteobacteria seem to belong to different subgroups of the mcl PHA depolymerases, sequence comparisons, overview) [Gangoiti 2012]
Localisation in Streptomyces omiyaensis: extracellular [Gangoiti 2012]
Source tissue in Streptomyces omiyaensis: aerial mycelium [Gangoiti 2012]
pH optimum in Streptomyces omiyaensis: 9.5 (assay at) [Gangoiti 2012]
Temperature optimum in Streptomyces omiyaensis: 30 °C (assay at) [Gangoiti 2012]
Cloning in Streptomyces omiyaensis: gene phaZSomSO2, DNA and amino acid sequence determination and analysis [Gangoiti 2012]
Purification in Streptomyces omiyaensis: extracellular enzyme by gel filtration and adsorption chromatography [Gangoiti 2012]
Natural substrates and products in Stenotrophomonas maltophilia: no activity with poly(ethylene succinate), poly(L-lactide), and poly(epsilon-caprolactone), substrate specificity, overview [Gangoiti 2012]; no activity with poly(ethylene succinate), poly(L-lactide), poly(3-hydroxybutyrate), and poly(epsilon-caprolactone), substrate specificity, overview [Gangoiti 2012]; poly(3-hydroxyoctanoate-co-3-hydroxyhexanoate) + H2O -> (R)-3-hydroxyoctanoate (latex suspension) [Gangoiti 2012]; poly(3-hydroxyoctanoate-co-3-hydroxyhexanoate) + H2O -> (R)-3-hydroxyoctanoate + ? (latex suspension) [Gangoiti 2012]
Function in Stenotrophomonas maltophilia: evolution (enzymes from actinobacteria and gammaproteobacteria seem to belong to different subgroups of the mcl PHA depolymerases, sequence comparisons, overview) [Gangoiti 2012]
Localisation in Stenotrophomonas maltophilia: extracellular [Gangoiti 2012]
pH optimum in Stenotrophomonas maltophilia: 9.5 (assay at) [Gangoiti 2012]
Temperature optimum in Stenotrophomonas maltophilia: 30 °C (assay at) [Gangoiti 2012]
Substrates and products in Acidovorax sp.: substrate specificity, overview, reaction product analysis by NMR [Wang 2002]; poly(3-hydroxybutyrate) + H2O -> oligo(3-hydroxybutyrate) [Wang 2002]; poly(3-hydroxybutyrate-co-3-hydroxypropionate) + H2O -> ? (higher activity with substrate of lower crystallinity irrespective the cyrstalline structure) [Wang 2002]; poly(3-hydroxypropionate) + H2O -> oligo(3-hydroxypropionate) [Wang 2002]
KM in Acidovorax sp.: thermodynamics by differential scanning calorimetry [Wang 2002]
Localisation in Acidovorax sp.: extracellular (enzyme type I and II according to the lipase box in the catalytic domain) [Wang 2002]
Crystal structure in Acidovorax sp.: wide-angle X-ray diffraction, structure determination and analysis [Wang 2002]
Substrates and products in Ralstonia pickettii: substrate specificity, overview, reaction product analysis by NMR [Wang 2002]; poly(3-hydroxybutyrate) + H2O -> oligo(3-hydroxybutyrate) (preferred substrate) [Wang 2002]; poly(3-hydroxybutyrate-co-3-hydroxypropionate) + H2O -> ? [Wang 2002]; poly(3-hydroxypropionate) + H2O -> oligo(3-hydroxypropionate) [Wang 2002]
KM in Ralstonia pickettii: thermodynamics by differential scanning calorimetry [Wang 2002]
Localisation in Ralstonia pickettii: extracellular (enzyme type I and II) [Wang 2002]
Crystal structure in Ralstonia pickettii: wide-angle X-ray diffraction, structure determination and analysis [Wang 2002]

Enzyme: EC 3.1.1.76: poly(3-hydroxyoctanoate) depolymerase.
Protein in Bdellovibrio bacteriovorus: orf Bd3709 [Martinez 2012]
Names used in Bdellovibrio bacteriovorus: extracellular MCL-PHA depolymerase [Martinez 2012]; MCL-PHA depolymerase [Martinez 2012]; medium-chain-length polyhydroxyalkanoate depolymerase [Martinez 2012]; PhaZBd [Martinez 2012]
Protein in Pseudomonas luteola: studied in [Rhee 2006]
Names used in Pseudomonas luteola: (PHO) depolymerase [Rhee 2006]
Protein in Streptomyces sp.: studied in [Kim 2003]
Names used in Streptomyces sp.: MCL-PHA depolymerase [Kim 2003]; medium-chain-length poly(3-hydroxyalkanoate) depolymerase [Kim 2003]
Protein in Thermus thermophilus: the enzyme is encoded in parts of gene TTHA1605 [Papaneophytou 2011]
Names used in Thermus thermophilus: MCL-PHA depolymerase [Papaneophytou 2011]; medium-chain length polyhydroxyalkanoate depolymerase [Papaneophytou 2011]
Protein in Pseudomonas aeruginosa: isolated from fuel-oil contaminated soil [Colak 2004]; studied in [Park 2015]
Names used in Pseudomonas aeruginosa: PhaZ [Park 2015]
Protein in Streptomyces exfoliatus: studied in [Martinez 2015]
Protein in Pseudomonas indica: studied in [Elbanna 2004]
Names used in Pseudomonas indica: PHA depolymerase [Elbanna 2004]
Protein in Streptomyces roseolus: isolated from sludge, gene phaZSroSL3 [Gangoiti 2012]
Names used in Streptomyces roseolus: mcl PHA depolymerase [Gangoiti 2012]; medium-chain-length polyhydroxyalkanoate depolymerase [Gangoiti 2012]
Protein in Pseudomonas fluorescens GK13: GK13 [Jendrossek 2001, Schirmer 1993, Jไger 1995]; studied in [Gangoiti 2010, Gangoiti 2012, Martinez 2014]
Protein in Paracoccus denitrificans: gene phaZ, strain ATCC 17741 [Gao 2001]
Names used in Paracoccus denitrificans: poly(3-hydroxyalkanoate) depolymerase [Gao 2001]; polyhydroxyalkanoate depolymerase [Gao 2001]
Protein in Streptomyces anulatus: studied in [Gangoiti 2012]
Names used in Streptomyces anulatus: mcl PHA depolymerase [Gangoiti 2012]; medium-chain-length polyhydroxyalkanoate depolymerase [Gangoiti 2012]
Protein in Streptomyces omiyaensis: isolated from soil, gene phaZSomSO2 [Gangoiti 2012]
Names used in Streptomyces omiyaensis: mcl PHA depolymerase [Gangoiti 2012]; medium-chain-length polyhydroxyalkanoate depolymerase [Gangoiti 2012]
Protein in Stenotrophomonas maltophilia: studied in [Gangoiti 2012]
Names used in Stenotrophomonas maltophilia: mcl PHA depolymerase [Gangoiti 2012]; medium-chain-length polyhydroxyalkanoate depolymerase [Gangoiti 2012]
Protein in Acidovorax sp.: enzyme type I and II [Wang 2002]
Names used in Acidovorax sp.: PHA depolymerase [Wang 2002]; poly(3-hydroxyalkanoate) depolymerase [Wang 2002]
Protein in Ralstonia pickettii: enzyme type I and II according to the lipase box in the catalytic domain [Wang 2002]
Names used in Ralstonia pickettii: PHA depolymerase [Wang 2002]; poly(3-hydroxyalkanoate) depolymerase [Wang 2002]

References:
[Jendrossek 2001] Jendrossek, D. Microbial degradation of polyesters (2001), Adv. Biochem. Eng. Biotechnol., 71, 293-325.
[Schirmer 1993] Schirmer, A.; Jendrossek, D.; Schlegel, H.G. Degradation of poly(3-hydroxyoctanoic acid) [P(3HO)] by bacteria: putification and properties of a P(3HO) depolymerase from Pseudomonas fluorescens GK13 (1993), Appl. Environ. Microbiol., 59, 1220-1227.
[Jไger 1995] Jไger, K.E.; Steinbuechel, A.; Jendrossek, D. Substrate specificities of bacterial polyhydroxyalkanoate depolymerases and lipases: bacterial lipases hydolyze poly(omega-hydroxyalkanoates) (1995), Appl. Environ. Microbiol., 61, 3113-3118.
[Kim 2003] Kim, H.J.; Kim, D.Y.; Nam, J.S.; Bae, K.S.; Rhee, Y.H. Characterization of an extracellular medium-chain-length poly(3-hydroxyalkanoate) depolymerase from Streptomyces sp. KJ-72 (2003), Antonie van Leeuwenhoek, 83, 183-189.
[Elbanna 2004] Elbanna, K.; Lütke-Eversloh, T.; Jendrossek, D.; Luftmann, H.; Steinbüchel, A. Studies on the biodegradability of polythioester copolymers and homopolymers by polyhydroxyalkanoate (PHA)-degrading bacteria and PHA depolymerase (2004), Arch. Microbiol., 182, 212-225.
[Wang 2002] Wang, Y.; Inagawa, Y.; Saito, T.; Kasuya, K.i.; Doi, Y.; Inoue, Y. Enzymatic hydrolysis of bacterial poly(3-hydroxybutyrate-co-3-hydroxypropionate)s by poly(3-hydroxyalkanoate) depolymerase from Acidovorax sp. TP4 (2002), Biomacromolecules, 3, 828-834.
[Gao 2001] Gao, D.; Maehara, A.; Yamane, T.; Ueda, S. Identification of the intracellular polyhydroxyalkanoate depolymerase gene of Paracoccus denitrificans and some properties of the gene product (2001), FEMS Microbiol. Lett., 196, 159-164.
[Colak 2004] Colak, A.; Güner, S. Polyhydroxyalkanoate degrading hydrolase-like activities by Pseudomonas sp. isolated from soil (2004), Int. Biodeter. Biodegrad., 53, 103-109.
[Rhee 2006] Rhee, Y.H.; Kim, Y.H.; Shin, K. Characterization of an extracellular poly(3-hydroxyoctanoate) depolymerase from the marine isolate, Pseudomonas luteola M13-4 (2006), Enzyme Microb. Technol., 38, 529-535.
[Gangoiti 2010] Gangoiti, J.; Santos, M.; Llama, M.J.; Serra, J.L. Production of chiral (R)-3-hydroxyoctanoic acid monomers, catalyzed by Pseudomonas fluorescens GK13 poly(3-hydroxyoctanoic acid) depolymerase (2010), Appl. Environ. Microbiol., 76, 3554-3560.
[Papaneophytou 2011] Papaneophytou, C.; Velali, E.; Pantazaki, A. Purification and characterization of an extracellular medium-chain length polyhydroxyalkanoate depolymerase from Thermus thermophilus HB8 (2011), Polym. Degrad. Stab., 96, 670-678.
[Martinez 2012] Martinez, V.; de la Pena, F.; Garcia-Hidalgo, J.; de la Mata, I.; Garcia, J.L.; Prieto, M.A. Identification and biochemical evidence of a medium-chain-length polyhydroxyalkanoate depolymerase in the Bdellovibrio bacteriovorus predatory hydrolytic arsenal (2012), Appl. Environ. Microbiol., 78, 6017-6026.
[Gangoiti 2012] Gangoiti, J.; Santos, M.; Prieto, M.A.; de la Mata, I.; Serra, J.L.; Llama, M.J. Characterization of a novel subgroup of extracellular medium-chain-length polyhydroxyalkanoate depolymerases from actinobacteria (2012), Appl. Environ. Microbiol., 78, 7229-7237.
[Martinez 2014] Martinez, V.; Dinjaski, N.; de Eugenio, L.I.; de la Pena, F.; Prieto, M.A. Cell system engineering to produce extracellular polyhydroxyalkanoate depolymerase with targeted applications (2014), Int. J. Biol. Macromol., 71, 28-33.
[Martinez 2015] Martinez, V.; de Santos, P.G.; Garcia-Hidalgo, J.; Hormigo, D.; Prieto, M.A.; Arroyo, M.; de la Mata, I. Novel extracellular medium-chain-length polyhydroxyalkanoate depolymerase from Streptomyces exfoliatus K10 DSMZ 41693 a promising biocatalyst for the efficient degradation of natural and functionalized mcl-PHAs (2015), Appl. Microbiol. Biotechnol., 99, 9605-9615 .
[Park 2015] Park, S.; Lee, S.; Oh, Y.; Lee, S. Establishment of a biosynthesis pathway for (R)-3-hydroxyalkanoates in recombinant Escherichia coli (2015), Korean J. Chem. Engin., 32, 702-706 .